A drug

Properties
- Formula: C26H28N2. 2HCl
- Exact mass: 440.1786
- Mol weight: 441.43

Efficacy
- Anti-emetic, Antivertigo, H1 receptor antagonist

Targets
- HRH1

Pathways of the targets
- Calcium signaling pathway (hsa04020)
- Neuroactive ligand-receptor interaction (hsa04080)

Metabolism
- Enzyme: CYP2D6

Interactions
- Drug interaction

Class
- Anti-allergic agent
- DG01557  Histamine receptor antagonist
- DG01482  Histamine receptor H1 antagonist
- Metabolizing enzyme substrate
- DG01644  CYP2D6 substrate

The drug described above: Cinnarizine dihydrochloride
KEGG drug D07734
Also called: Celenid (TN)

Classification
- Anatomical Therapeutic Chemical (ATC) classification > N NERVOUS SYSTEM > N07 OTHER NERVOUS SYSTEM DRUGS > N07C ANTIVERTIGO PREPARATIONS > N07CA Antivertigo preparations > N07CA02 Cinnarizine
- Drug groups > Anti-allergic agent > DG01557  Histamine receptor antagonist > DG01482  Histamine receptor H1 antagonist > DG01005  Cinnarizine
- Drug groups > Metabolizing enzyme substrate > DG01644  CYP2D6 substrate > DG01005  Cinnarizine
- Target-based classification of drugs > G Protein-coupled receptors > Rhodopsin family > Histamine > HRH1
- Drug metabolizing enzymes and transporters [br08309.html] > Drug metabolizing enzymes

Comment
- ATC code: N07CA02
- Chemical structure group: DG01005

Cross-references
- CAS: 7002-58-6
- PubChem: 51092030
- LigandBox: D07734
- J-GLOBAL: J2.209.582J
